DUMP biosynthesis in Staphylothermus marinus (strain ATCC 43588 / DSM 3639 / JCM 9404 / F1)

Class: Pyrimidine metabolism

Sub-pathway: dUMP from dCTP (dUTP route)
Step 1 of 2: dCTP deaminase, gene dcd (Smar_1077), UniProt A3DNG5, EC 3.5.4.13
  dCTP + H2O + H(+) = dUTP + NH4(+) [RHEA:22680]
  Function: Catalyzes the deamination of dCTP to dUTP.
  Evidence for the pathway: by sequence model
